Reaction catalysed:
- octadecanoyl-CoA + NADPH + O2 + H(+) = (9Z)-octadecenoyl-CoA + NADP(+) + 2 H2O
Rhea reactions: octadecanoyl-CoA + NADPH + O2 + H(+) = (9Z)-octadecenoyl-CoA + NADP(+) + 2 H2O (RHEA:37971)
Cofactors recorded on its proteins: Fe(2+) (2)
Pathways recorded on its proteins:
- Lipid metabolism; fatty acid metabolism (2)

Swiss-Prot proteins (2 in 2 organisms):
- Mycobacterium tuberculosis (strain ATCC 25618 / H37Rv): desA3 (P9WNZ3)
- Mycobacterium tuberculosis (strain CDC 1551 / Oshkosh): desA3 (P9WNZ2)

This is EC 1.14.19.n4, stearoyl-CoA 9-desaturase (NADPH).
Class: Oxidoreductases (EC 1.-.-.-) > Acting on paired donors, with incorporation or reduction of molecular oxygen. The oxygen incorporated need not be derived from O2 (EC 1.14.-.-) > With oxidation of a pair of donors resulting in the reduction of molecular oxygen to two molecules of water (EC 1.14.19.-)
